Thermodynamics of the reactions of arginine-tRNA ligase (EC 6.1.1.19), NIST TECRDB

ATP(aq) + L-arginine(aq) + tRNA-Arg(aq) = AMP(aq) + pyrophosphate(aq) + L-arginyl-tRNA-Arg(aq)
  06AIR Method: radioactivity.
  - K' 1.64, T 303.15 K, pH 7.4, pMg 2.05, rating A
  - K' 2.19, T 303.15 K, pH 7.4, pMg 1.77, rating A
  - K' 1.05, T 303.15 K, pH 7.4, pMg 3.22, rating A
  - K' 2, T 303.15 K, pH 7.4, pMg 1.89, rating A
  - K' 1.28, T 303.15 K, pH 7.4, pMg 3, rating A
  - K' 1.14, T 303.15 K, pH 7.4, pMg 3, rating A
  - K' 1.26, T 303.15 K, pH 7.4, pMg 2.52, rating A
  - K' 1.41, T 303.15 K, pH 7.4, pMg 2.3, rating A
  - K' 1.84, T 303.15 K, pH 7.4, pMg 2.05, rating A
  - K' 2.14, T 303.15 K, pH 7.4, pMg 1.77, rating A
  - K' 1.43, T 303.15 K, pH 7.4, pMg 2.52, rating A
  - K' 1.4, T 303.15 K, pH 7.4, pMg 2.7, rating A
  - K' 1.66, T 303.15 K, pH 7.4, pMg 2.3, rating A
  - K' 1.53, T 303.15 K, pH 7.4, pMg 2.15, rating A
  - K' 1.92, T 303.15 K, pH 7.4, pMg 1.89, rating A
  - K' 1.17, T 303.15 K, pH 7.4, pMg 2.7, rating A
  - K' 1.76, T 303.15 K, pH 7.4, pMg 2.15, rating A
  - K' 0.97, T 303.15 K, pH 7.4, pMg 3.22, rating A